Senescence in osteoarthritis: from mechanism to potential treatment
Senescence in osteoarthritis: from mechanism to potential treatment. Yikai Liu, et al. Arthritis Res Ther. 2022;24:174. PMC9306208, F4

Interactions between NK cells and senescent cells. In response to DNA damage, MICA is selectively expressed on senescent cells rather than proliferative cells. MICA interacts with NKG2D and activates NK cells via ITAM. Activated NK cells produce and secrete granzyme B and perforin to kill senescent cells. Shedding MICA from the senescent cell membrane surface leads to NK cells off-target and senescent cell evasion. HLA-E is upregulated by the p38 pathway. HLA-E binds to NKG2A and inhibits NK cell activation via the ITIM on the NKG2A intracellular segment. CD155 exerts dual effects as its combination with DNAM-1 activates NK cells while its combination with CD94 or TIGHT inhibits NK cell activation. Shedding CD155 participates is involved in the evasion of senescent cells as its binding affinity to DNAM-1 is higher than that to TIGHT and CD94. The expression of MICA and CD155 is directly regulated by transcriptional factor E2F1. uPAR is specifically expressed on the senescent cell membrane surface, and CAR-T therapy targeting uPAR has been designed to eliminate senescence. DPP4 has been treated as a target of immunotherapy via ADCC. NKG2D, natural killer group 2, member D; HLA-E, human leukocyte antigen-E; IL-6, interleukin-6; CAR-T cell, chimeric antigen receptor T cell; uPAR, urokinase-type plasminogen activator receptor; ADCC, antibody-dependent cell-mediated cytotoxicity; DPP4, dipeptide peptidase 4; ITAM, immunoreceptor tyrosine-based activation motif; ITIM, immunoreceptor tyrosine-based inhibitory motif

Automatic matches of the figure's words to Homo sapiens gene names (unchecked): ATR, ATM, MICA, HLA-E, IL6R, DPP4
Automatic matches of the figure's words to Mus musculus gene names (unchecked): Atr, Atm, Dpp4, fc
